Organism: Homo sapiens
Source: HGNC, mainclass

Members (2):
NR5A1, NR5A2

Category: Nuclear receptor subfamily 5 group A